YybR/YdeP regulon
Bacillus halodurans C-125, RegPrecise 3

Biological process: Multidrug resistance
Regulator family: HxlR
Regulator locus tag: BH0737
Regulog: YybR/YdeP - Bacillales
Regulator type: Transcription factor
Regulation mode: activator
Size: 2 genes in 2 operons
Method: comparative genomics reconstruction; positions are relative to the first gene's start codon

Regulated operons:
- yybR. Site: TAGTTACATGTAGGTTACTA at -49 (score 5.2). Genes: yybR (BH0737): Transcriptional regulator, HxlR family.
- BH0738. Site: TAGTAACCTACATGTAACTA at -101 (score 5.2). Genes: BH0738: Zinc-containing alcohol dehydrogenase / Quinone oxidoreductase ( NADPH:quinone reductase).
